Reaction catalysed:
- (2Z,6E)-farnesyl diphosphate = (-)-gamma-cadinene + diphosphate
Rhea reactions: (2Z,6E)-farnesyl diphosphate = (-)-gamma-cadinene + diphosphate (RHEA:28639)
Cofactors recorded on its proteins: Mg(2+) (1)
Pathways recorded on its proteins:
- Secondary metabolite biosynthesis; terpenoid biosynthesis (1)

Swiss-Prot proteins (1 in 1 organisms):
- Chitinophaga pinensis (strain ATCC 43595 / DSM 2588 / LMG 13176 / NBRC 15968 / NCIMB 11800 / UQM 2034): Cpin_4730 (C7PLV2)

This is EC 4.2.3.62, (-)-gamma-cadinene synthase [(2Z,6E)-farnesyl diphosphate cyclizing].
Other names: (-)-gamma-cadinene cyclase
Class: Lyases (EC 4.-.-.-) > Carbon-oxygen lyases (EC 4.2.-.-) > Acting on phosphates (EC 4.2.3.-)
Comments:
- Formerly EC 4.2.3.n10.
